Pathway figure: Possible mechanisms leading to insulin resistance
Paper: Mechanisms of muscle insulin resistance and the cross‐talk with liver and adipose tissue. Simone C. da Silva Rosa, et al. Physiol Rep. 2020 Oct;8(19):e14607. PMC7547588, F1
Candidate Homo sapiens genes, from OCR of the figure and alias matching: FUNDC1, BNIP3, BNIP3L

Caption: Overview of possible mechanisms leading to insulin resistance. Impaired mitochondrial functioning is a suggested mechanism through which insulin resistance develops. Several factors have been implicated in the development of mitochondrial dysfunction. Some of the most reported factors include: (a) an increased production of reactive oxidative species (ROS). ROSs are necessary by‐products of mitochondrial energy metabolism; however, if their production is not adequately coupled by intracellular antioxidants, then oxidative damage to mitochondrial DNA (mtDNA) can occur. (b) Impaired glucose oxidation and fatty acid oxidation may result from metabolic inflexibility, which is commonly described as an inability to adapt fuel oxidation to fuel availability. Ultimately, these events may lead to both the development of ROS and ectopic lipid accumulation, resulting in mitochondrial damage and removal through mitophagy pathways. Further investigation on the genes involved in mitophagy (i.e., Bnip3, Nix, Fundc1) may allow the discovery of pathways that explain the correlation between mitochondrial dysfunction and insulin resistance in adipose, hepatic, and skeletal muscle tissue. (c) Endoplasmic Reticulum (ER) stress is also involved in the pathogenesis of mitochondrial dysfunction. Lipotoxicity and glucotoxicity can induce ER stress, which may trigger an adaptive signaling pathway, known as the unfolded protein response (UPR). If ER stress fails to be relieved by this UPR, then this can lead to the provocation of both mitochondrial dependent and independent cell death pathways. Together, the ability of the mitochondria to respond to metabolic disruptions is essential for healthy cellular bioenergetics, and interference with this process may prompt unregulated mitochondrial biogenesis and mitophagy, thus contributing to insulin resistance. This figure was created using Servier Medical Art (available at https://smart.servier.com/) and PAGES software.
